The Collapsin Response Mediator Protein 2 (CRMP2) Family (TC 8.A.228)

Transporter Classification Database family. Class 8: Accessory Factors Involved in Transport; subclass 8.A: Auxiliary transport proteins. 3 transport systems.

8.A.228.1.1  CRMP2 (DPYSL2) of 572 aas. It regulates the activity of Na2+ channel, Nav1.7 preferentially (Gomez et al. 2023), thereby eliminating chronic neuropathic pain. See family description for details.
Example: CRMP2 of Homo sapiens
Protein: DPYSL2 (Q16555) - Dihydropyrimidinase-related protein 2 - Homo sapiens (Human) - Cytoplasm

8.A.228.1.2  Dihydropyrimidinase (phenylhydantoinase), HydA, of 475 aas.
Example: HydA of Paenibacillus odorifer
Protein: WP_076222359.1 - dihydropyrimidinase - Paenibacillus odorifer

8.A.228.1.3  Uncharacterized protein of 426 aas.
Example: UP of Candidatus Kuenenia stuttgartiensis
Protein: SOH06560.1 - hypothetical protein KSMBR1_4088 - Candidatus Kuenenia stuttgartiensis